Agouti-signaling protein (gene ASIP, UniProt P42127, HMDBP08110, locus 20q11.2-q12); also called ASP, Agouti switch protein

Organism: Homo sapiens
Location: Secreted
General function: Involved in hormone-mediated signaling pathway
Specific function: Involved in the regulation of melanogenesis. The binding of ASP to MC1R precludes alpha-MSH initiated signaling and thus blocks production of cAMP, leading to a down-regulation of eumelanogenesis (brown/black pigment) and thus increasing synthesis of pheomelanin (yellow/red pigment). In higher primates, agouti may affect the quality of hair pigmentation rather than its pattern of deposition. Could well play a role in neuroendocrine aspects of melanocortin action. May have some functional role in regulating the lipid metabolism with adipocytes
Domains: Agouti (PF05039)

Associated metabolites
Cyclic AMP

Gene Ontology
Component: extracellular region
Process: signaling pathway; signaling; hormone-mediated signaling pathway

References
PMID 15489334, PMID 11780052, PMID 7937887, PMID 7757071, PMID 15701517, PMID 11833005